linogliride
Rattus norvegicus, Comparative Toxicogenomics Database, MeSH C044425

Effects on cell and tissue processes:
- linogliride promotes the reaction [INS1 results in increased lipid biosynthetic process], in Hepatocytes, Cells, Cultured (PMID 2687145)
